SynGO synapse annotation of Farp1
Organism: Rattus norvegicus
Type: Gene Ontology causal activity model
Rationale: Fig.1E shows Farp1 enrichment in synaptic plasma membrane preparations and Fig.1F shows biochemical enrichment of Farp1 in detergent-resistant fractions of synaptosomes, consistent with a localization of Farp1 to postsynaptic scaffolds. GFP-tagged Farp1 is enriched in spines as shown in Figs.1G and 2A. Fig.2G/H shows that Farp1 is recruited to membrane via interaction with the TM protein SynCAM 1 in HEK cells and they co-localize in spines.. Experimental description: The full-length coding sequence of Farp1 was amplified from a rat brain P11 cDNA library.

Annotated activities:
1. activity of Farp1 [PMID 23209303]
   occurs in: extrinsic component of postsynaptic membrane (part of glutamatergic synapse (part of hippocampal formation)) [PMID 23209303]

Gene products: Farp1